MNXR132202: reaction in the MetaNetX namespace

Reaction: UDP-alpha-D-glucuronate + beta1,3-Glucuronosyltransferase I + Mn(2+) = Activator-ligand-enzyme complex
Not balanced or not checked.
Compounds:
- UDP-alpha-D-glucuronate (MNXM1104890; chebi:58052), C15H19N2O18P2, charge -3, SMILES O=C1C=CN([C@@H]2O[C@H](COP(=O)([O-])OP(=O)([O-])O[C@H]3O[C@H](C(=O)[O-])[C@@H](O)[C@H](O)[C@H]3O)[C@@H](O)[C@H]2O)C(=O)N1
- beta1,3-Glucuronosyltransferase I (MNXM167322; sabiorkM:29101)
- Mn(2+) (MNXM2255; chebi:29035), Mn, charge 2, SMILES [Mn+2]
- Activator-ligand-enzyme complex (MNXM166881; sabiorkM:29100)

The same reaction in each source database:
- SABIO-RK 13646: Mn2+ + UDPglucuronate + beta1,3-Glucuronosyltransferase I = Activator-ligand-enzyme complex
